Recon3D: Glyoxylate and dicarboxylate metabolism
Organism: Homo sapiens
15 reactions and 30 genes.

- H+ + NADPH + Glyoxylate => NADP+ + Glycolate in the cytosol. Glycolate Dehydrogenase (NADP) (EC 1.1.1.79), encoded by GRHPR. PMID 1252411, 15240345, 2689175.
- H+ + NADPH + Glyoxylate => NADP+ + Glycolate in the mitochondrion. Glycolate Dehydrogenase (NADP), Mitochondrial (EC 1.1.1.79), no gene assigned. PMID 1252411, 15240345, 15849464.
- Oxygen + Glycolate => Hydrogen Peroxide + Glyoxylate in the peroxisome. Glycolate Oxidase, Peroxisome (EC 1.1.3.15), encoded by HAO2 or HAO1 or HAO2. PMID 10777549, 4705431, 9038835.
- Oxygen + H2O + Glyoxylate => H+ + Hydrogen Peroxide + Oxalate in the peroxisome. Glyoxylate Oxidase, Peroxisomal (EC 1.1.3.15), encoded by HAO1 or HAO2 or HAO2. PMID 10777549, 4705431, 9038835.
- H+ + 3-Hydroxypyruvate => CO2 + Glycolaldehyde in the cytosol. Hydroxypyruvate Decarboxylase (EC 4.1.1.40), no gene assigned. PMID 3778681.
- D-Xylulose 1-Phosphate <=> Dihydroxyacetone Phosphate + Glycolaldehyde in the cytosol. D-Fructose 1-Phosphate D-Glyceraldehyde-3-Phosphate-Lyase (EC 4.1.2.13), encoded by ALDOA or ALDOB or ALDOA or ALDOC or ALDOA. PMID 2996495, 6284103, 6298387.
- H2O + NAD+ + Glycolaldehyde => 2 H+ + NADH + Glycolate in the cytosol. Glycolaldehyde Dehydrogenase (EC 1.2.1.21), encoded by ALDH3A1 or ALDH9A1 or ALDH1A2 or ALDH3A2 or ALDH3B2 or ALDH1A2 or ALDH3B1 or ALDH1A1 or ALDH1A2 or ALDH7A1 or ALDH1A3. PMID 11434452.
- H+ + 3-Hydroxypyruvate => CO2 + Glycolaldehyde in the mitochondrion. Hydroxypyruvate Decarboxylase, Mitochondria (EC 4.1.1.40), no gene assigned. PMID 3778681.
- H2O + NAD+ + Glycolaldehyde => 2 H+ + NADH + Glycolate in the mitochondrion. Glycolaldehyde Dehydrogenase, Mitochondrial (EC 1.2.1.3), encoded by ALDH6A1 or ALDH5A1 or ALDH4A1 or ALDH18A1 or ALDH2 or ALDH5A1 or ALDH1B1 or ALDH4A1. PMID 11434452, 9038835.
- 3 H+ + NADH + 2 3-Hydroxypyruvate => NAD+ + 2 (S)-Glycerate in the cytosol. Hydroxypyruvate Reductase (NADH) (EC 1.1.1.27), encoded by LDHC or LDHD or LDHB or LDHAL6A or (LDHB and LDHA) or LDHAL6B or LDHA or LDHD or LDHC. PMID 14635115, 5635456.
- H+ + NADPH + 3-Hydroxypyruvate => NADP+ + D-Glycerate in the cytosol. Hydroxypyruvate Reductase (NADPH) (EC 1.1.1.79), encoded by GRHPR. PMID 2689175, 9038835.
- ATP + D-Glycerate => H+ + ADP + 2-Phospho-D-Glycerate in the cytosol. Glycerate Kinase (EC 2.7.1.31), no gene assigned. PMID 9038835.
- ATP + D-Xylulose => H+ + ADP + D-Xylulose 1-Phosphate in the cytosol. Ketohexokinase (D-Xylulose) (EC 2.7.1.3), encoded by KHK or KHK. PMID 2996495, 6284103, 6298387.
- H2O + NAD+ + Glyoxylate => 2 H+ + NADH + Oxalate in the cytosol. Glyoxylate Oxidase (EC 1.2.3.5), encoded by LDHA or UEVLD or (LDHB and LDHA) or LDHD or LDHAL6B or LDHB or LDHAL6A or LDHC or LDHD or LDHC. PMID 12768081, 9038835, 9604807, 9783918.
- H2O + 2-Phosphonatoglycolate => Orthophosphate + Glycolate in the cytosol. Phosphoglycolate Phosphatase (EC 3.1.3.18), encoded by PGP. PMID 2164460, 6290284.